Glycolysis in Roseobacter denitrificans (strain ATCC 33942 / OCh 114) (Erythrobacter sp. (strain OCh 114)) (Roseobacter denitrificans)

Class: Carbohydrate degradation

Sub-pathway: D-glyceraldehyde 3-phosphate and glycerone phosphate from D-glucose
Step 2 of 4: Glucose-6-phosphate isomerase, gene pgi (RD1_2720), UniProt Q165T7, EC 5.3.1.9
  alpha-D-glucose 6-phosphate = beta-D-fructose 6-phosphate [RHEA:11816]
  Location: Cytoplasm
  Evidence for the pathway: by sequence model

Sub-pathway: pyruvate from D-glyceraldehyde 3-phosphate
Step 2 of 5: Phosphoglycerate kinase, gene pgk (RD1_3008), UniProt Q164R7, EC 2.7.2.3
  (2R)-3-phosphoglycerate + ATP = (2R)-3-phospho-glyceroyl phosphate + ADP [RHEA:14801]
  Location: Cytoplasm
  Evidence for the pathway: by sequence model
Step 3 of 5: 2,3-bisphosphoglycerate-independent phosphoglycerate mutase, gene gpmI (RD1_0335), UniProt Q16D84, EC 5.4.2.12
  (2R)-2-phosphoglycerate = (2R)-3-phosphoglycerate [RHEA:15901]
  Cofactors: Mn(2+)
  Function: Catalyzes the interconversion of 2-phosphoglycerate and 3-phosphoglycerate.
  Evidence for the pathway: by sequence model
Step 4 of 5: Enolase, gene eno (RD1_3142), UniProt Q164E3, EC 4.2.1.11
  (2R)-2-phosphoglycerate = phosphoenolpyruvate + H2O [RHEA:10164]
  Cofactors: Mg(2+)
  Location: Cytoplasm. Secreted. Cell surface
  Evidence for the pathway: by sequence model
